Pathway: gluconeogenesis
Organism: Parvibaculum lavamentivorans (strain DS-1 / DSM 13023 / NCIMB 13966)

Class: Carbohydrate biosynthesis

Member: Fructose-1,6-bisphosphatase class 1, gene fbp (Plav_3283), UniProt A7HYA5, EC 3.1.3.11
  beta-D-fructose 1,6-bisphosphate + H2O = beta-D-fructose 6-phosphate + phosphate [RHEA:11064]
  Cofactors: Mg(2+)
  Location: Cytoplasm
  Evidence for the pathway: by sequence model
Member: Phosphoenolpyruvate carboxykinase (ATP), gene pckA (Plav_0109), UniProt A7HP99, EC 4.1.1.49
  oxaloacetate + ATP = phosphoenolpyruvate + ADP + CO2 [RHEA:18617]
  Cofactors: Mn(2+)
  Location: Cytoplasm
  Evidence for the pathway: by sequence model
